Candidate Homo sapiens genes, from OCR of the figure and alias matching: STAT3, PTPRT, CAD, PTPN11, SRC

Caption: PTPRT negatively regulated signaling transduction pathways by dephosphorylating STAT3, paxillin, BCR and STXBP1 proteins. PTPN11/shp2 positively regulates MAP kinase pathway through de-phosphorylation of inhibitory pY residues in Src, RasGAP and Sprouty.
Paper: Genetic alterations of protein tyrosine phosphatases in human cancers. Shuliang Zhao, et al. Oncogene. 2015 Jul 23;34(30):3885-3894. PMC4377308, F3
Pathway figure: Genetic alterations of protein tyrosine phosphatases in human cancers
